A KEGG ortholog group

## Reactions catalysed
  Ubiquinone + NADH + H+ + 4 H+ <=> Ubiquinol + NAD+ + 4 H+ (R11945)

## Pathways
  Oxidative phosphorylation (map00190)
  Metabolic pathways (map01100)

## Modules
  NAD(P)H:quinone oxidoreductase, chloroplasts and cyanobacteria (M00145)

## Functional classification
  Enzymes > 7. Translocases > 7.1  Catalysing the translocation of protons > 7.1.1  Linked to oxidoreductase reactions > 7.1.1.2  NADH:ubiquinone reductase (H+-translocating)

Name of this ortholog: NAD(P)H-quinone oxidoreductase subunit 4
KEGG ortholog K05575
Symbol: ndhD
EC: 7.1.1.2

## Genes in model organisms
  Arabidopsis thaliana (thale cress): ndhD
  Oryza sativa japonica (Japanese rice): ndhD
  Synechocystis sp. PCC 6803: ndhD, ndhD3, ndhD2

## Cross-references
  COG: COG1008 COG0651
  GO: 0008137
